Organism: Homo sapiens

Regulation collected from pathway and interaction resources:
1. IL25 (Interleukin-25) activates [this gene product] [CellTalkDB, EMBRACE, Fantom5, Guide2Pharma, HINT, HPMR, HPRD, ICELLNET, InnateDB, Ramilowski2015, UniProt, Wang, connectomeDB2020, iTALK; PMID 1105859711058590, 11058597, 35863378, 24011563, 19838198]
2. IL17B (Interleukin-17B) activates [this gene product] [CellChatDB, CellTalkDB, Fantom5, Guide2Pharma, HINT, HPMR, HPRD, ICELLNET, InnateDB, KEGG, Kirouac2010, Ramilowski2015, SIGNOR, UniProt, Wang, connectomeDB2020, iTALK; PMID 1074988710749880, 10749887, 11058597, 24011563]
3. MAP3K21 (Mitogen-activated protein kinase kinase kinase 21) acts on [this gene product] [PhosphoSite; PMID 33658352]
4. Signalling regulators without a cited paper, each activates [this gene product]: UHRF2 [KEGG]
5. MEIS2 (Homeobox protein Meis2) induces transcription of [this gene product] [TRRUST, DoRothEA confidence D; PMID 25043012]
6. Phosphorylation at Tyr447 by MAP3K21 [PhosphoSite]

Intercellular roles and location: cell surface, extracellular, intracellular, ligand, plasma membrane, plasma membrane transmembrane, receptor, secreted, transmembrane, transmembrane predicted

Target: IL17RB
Identifier: Q9NRM6
Protein name: Interleukin-17 receptor B